Data on one enzyme class from the literature (BRENDA)
Reaction: 2,4,6/3,5-pentahydroxycyclohexanone = 3,5/4-trihydroxycyclohexa-1,2-dione + H2O
Reaction and mechanism in Klebsiella aerogenes: 2,4,6/3,5-Pentahydroxycyclohexanone = 3,5/4-trihydroxycyclohexa-1,2-dione + H2O (mechanism) [Berman 1966]
Natural substrates and products in Klebsiella aerogenes: (2R,3S,4s,5R,6S)-2,3,4,5,6-pentahydroxycyclohexanone -> (3R,4S,5R)-3,4,5-trihydroxycyclohexane-1,2-dione + H2O (pathway of myo-inositol degradation) [Berman 1966]
Substrates and products in Klebsiella aerogenes: (2R,3S,4s,5R,6S)-2,3,4,5,6-pentahydroxycyclohexanone -> (3R,4S,5R)-3,4,5-trihydroxycyclohexane-1,2-dione + H2O [Berman 1966]; L-2-Keto-epi-inositol -> ? [Berman 1966]
Metals and ions in Klebsiella aerogenes: Co2+ (increases activity) [Berman 1966]; Mn2+ (increases activity) [Berman 1966]
Inhibitors (-) in Klebsiella aerogenes: EDTA (inhibition can be alleviated by either Mn2+ or Co2+) [Berman 1966]; p-hydroxymercuribenzoate (on addition of glutathione or mercaptoethanol the activity is regained) [Berman 1966]
KM in Klebsiella aerogenes: 0.15 mM for 2-keto-myo-inositol [Berman 1966]
Specific activity in Klebsiella aerogenes: 270 µmol/min/mg [Berman 1966]
pH optimum in Klebsiella aerogenes: 6-6.2 (2-keto-myo-inositol) [Berman 1966]
Storage in Klebsiella aerogenes: -10°C, nitrogen atmosphere, for 1 month, about 50% loss of activity [Berman 1966]
Oxidation stability in Klebsiella aerogenes: unstable when exposed to oxygen [Berman 1966]
Purification in Klebsiella aerogenes: partial [Berman 1966]

Enzyme: EC 4.2.1.44: Myo-inosose-2 dehydratase.
Class: Lyases > Carbon-oxygen lyases > Hydro-lyases
Synonyms: Dehydratase, inosose 2, 3-, Inosose 2,3-dehydratase, ketoinositol dehydratase
BRENDA pathways: myo-inositol biosynthesis
KEGG pathways: Inositol phosphate metabolism; Microbial metabolism in diverse environments
MetaCyc pathways: myo-inositol degradation I
Protein in Klebsiella aerogenes: studied in [Berman 1966]

References:
[Berman 1966] Berman, T.; Magasanik, B. The pathway of myo-inositol degradation in Aerobacter aerogenes. Dehydrogenation and dehydration (1966), J. Biol. Chem., 241, 800-806.